Caption: Inhibition of liver cancer cell invasion and metastasis by Astragalus polysaccharides (APS). This figure illustrates the inhibitory effects of APS on the invasion and metastasis of liver cancer cells, specifically HepG2 and SMMC-7721 cell lines. APS modulate the JAK/STAT signalling pathway, leading to upregulation of the epithelial marker E-cadherin and downregulation of the mesenchymal markers vimentin and CXCR4. These changes inhibit the EMT, suppress cell migration and invasion, and reduce the metastatic potential. The data support the potential of APS as natural agents targeting metastasis in hepatocellular carcinoma
Paper: Recent Advances in the Mechanisms and Applications of Astragalus Polysaccharides in Liver Cancer Treatment: An Overview. Wang Wang, et al. Molecules. 2025 Jul;30(13). PMC12250682, F8
Pathway figure: Inhibition of liver cancer cell invasion and metastasis by Astragalus polysaccharides (APS)
